MNXR197123: reaction in the MetaNetX namespace

Reaction: D-glucose + celosianin I + 2 H(+) = amaranthin + 1-O-[(E)-4-coumaroyl]-beta-D-glucose
Mass and charge balanced.
Compounds:
- D-glucose (MNXM1364061; chebi:4167), C6H12O6, charge 0, SMILES OC[C@H]1OC(O)[C@H](O)[C@@H](O)[C@@H]1O
- celosianin I (MNXM1368620; metacycM:CPD-8675), C39H38N2O21, charge -2, SMILES O=C(/C=C/C1=CC=C(O)C=C1)O[C@H]1[C@H](O[C@H]2[C@H](OC3=CC4=C(C=C3O)/[N+](=C/C=C3/C=C(C(=O)[O-])[NH2+][C@H](C(=O)[O-])C3)[C@H](C(=O)[O-])C4)O[C@H](CO)[C@@H](O)[C@@H]2O)O[C@H](C(=O)[O-])[C@@H](O)[C@@H]1O
- H(+) (MNXM1; mnx:PROTON), H, charge 1, SMILES [H+]
- amaranthin (MNXM1371745; chebi:2621), C30H34N2O19, charge 0, SMILES O=C(O)C1=C/C(=C/C=[N+]2/C3=CC(O)=C(O[C@@H]4O[C@H](CO)[C@@H](O)[C@H](O)[C@H]4O[C@@H]4O[C@H](C(=O)O)[C@@H](O)[C@H](O)[C@H]4O)C=C3C[C@H]2C(=O)[O-])C[C@@H](C(=O)O)N1
- 1-O-[(E)-4-coumaroyl]-beta-D-glucose (MNXM8980; chebi:71498), C15H18O8, charge 0, SMILES O=C(/C=C/C1=CC=C(O)C=C1)O[C@@H]1O[C@H](CO)[C@@H](O)[C@H](O)[C@H]1O
EC numbers: 2.3.1

The same reaction in each source database:
- MetaCyc RXN-8492: amaranthin + 1-O-(4-coumaroyl)-beta-D-glucose => celosianin I + D-glucopyranose
